Fabp7 (MGI:MGI:101916)
Organism: Mus musculus
Type: Gene Ontology causal activity model

Annotated activities:
- Fabp7 acts causally upstream of or within startle response [mutant phenotype: PMID 18001149]
- Fabp7 acts causally upstream of or within prepulse inhibition [mutant phenotype: PMID 18001149]
- Fabp7 acts causally upstream of or within cell proliferation in forebrain (occurs in dentate gyrus) [mutant phenotype: PMID 18001149]
- Fabp7 acts causally upstream of or within neurogenesis [mutant phenotype: PMID 18001149]
- Fabp7 acts causally upstream of or within cell proliferation in forebrain (occurs in hippocampus) [mutant phenotype: PMID 18001149]
Other statements:
- Fabp7 (located in cell body (part of optic chiasma; part of retinal ganglion cell)) [direct assay: PMID 12971893]
- Fabp7 (located in cell periphery) [direct assay: PMID 25433207]
- Fabp7 (located in cell projection) [direct assay: PMID 15965470]
- Fabp7 (located in cell-cell junction) [direct assay: PMID 25433207]
- Fabp7 (located in neuronal cell body (part of telencephalon; part of glial cell)) [direct assay: PMID 11133151]
- Fabp7 (located in neuronal cell body) [direct assay: PMID 15965470]